# acyl-CoA dehydrogenase
KEGG ortholog K15389
Symbol: APDG

## Functional classification
  KEGG Orthology (KO) > Brite Hierarchies > Protein families: metabolism > Polyketide biosynthesis proteins
  Polyketide biosynthesis proteins > Polyketide tailoring proteins > Others

## References
  Bergmann S et al. Genomics-driven discovery of PKS-NRPS hybrid metabolites from Aspergillus nidulans. Nat Chem Biol 3:213-7 (2007) PMID:17369821
